Possible Mus musculus genes, matched automatically to the figure's text: Ace2, Ace, Loca1

Caption: Depicts the interaction of SARS-CoV2 with the ACE2 receptor and the inflammatory profile pattern before and after Coronavirus 2019 (COVID-19) infection in patients with or without CVD. The initial entry of severe acute respiratory syndrome coronavirus 2 (SARS-CoV-2) into cells is shown with involvement mainly of type II pneumocytes. SARS-CoV-2 binds to its functional receptor, the angiotensin-converting enzyme 2 (ACE2). After endocytosis of the viral complex, surface ACE2 is further down-regulated, resulting in unobstructed accumulation of angiotensin II. Local activation of the renin–angiotensin–aldosterone system may mediate lung injury responses to viral insults. The elderly and the young may present with different pathophysiological profiles. The simplified scheme of the pre-infection inflammatory profile among predisposed older individuals compared to their younger counterparts is illustrated. Abbreviations: ACE2, angiotensin-converting enzyme 2; ARB, angiotensin-receptor blocker; CVD, cardiovascular disease; SARS-CoV-2, severe acute respiratory syndrome coronavirus 2.
Paper: COVID-19 Pathogenesis: From Molecular Pathway to Vaccine Administration. Francesco Nappi, et al. Biomedicines. 2021 Aug;9(8):903. PMC8389702, F1
Pathway figure: COVID-19 Pathogenesis: From Molecular Pathway to Vaccine Administration
